FMRFamide
Drosophila melanogaster, Comparative Toxicogenomics Database, MeSH D019835

Interactions in context:
- CTR1A protein results in increased chemical synthesis of FMRFamide (PMID 17573340)
